Inositol polyphosphate multikinase (Kinase, IPMK, UniProt F1N1W2)

Organism: not recorded
EC: 2.7.-.-

Reactions catalysed:
2 Adenosine triphosphate + Inositol 1,4,5-trisphosphate => 2 Adenosine diphosphate + 1D-Myo-inositol 1,4,5,6-tetrakisphosphate
2 Adenosine triphosphate + 1D-Myo-inositol 1,4,5,6-tetrakisphosphate => 2 Adenosine diphosphate + Inositol 1,3,4,5,6-pentakisphosphate
Inositol 1,3,4,5-tetraphosphate + Adenosine triphosphate => Inositol 1,3,4,5,6-pentakisphosphate + Adenosine diphosphate
1D-Myo-inositol 1,3,4,6-tetrakisphosphate + Adenosine triphosphate => Inositol 1,3,4,5,6-pentakisphosphate + Adenosine diphosphate
Inositol 1,4,5-trisphosphate + Adenosine triphosphate => Inositol 1,3,4,5-tetraphosphate + Adenosine diphosphate